Functional roles, each with the reactions it catalyses.

Urease accessory protein UreD
  H2O + 2 H+ + Urea => CO2 + 2 NH3 (rxn00101)
Urease accessory protein UreE
  H2O + 2 H+ + Urea => CO2 + 2 NH3 (rxn00101)
Urease accessory protein UreF
  H2O + 2 H+ + Urea => CO2 + 2 NH3 (rxn00101)
Urease accessory protein UreG
  H2O + 2 H+ + Urea => CO2 + 2 NH3 (rxn00101)
Urease alpha subunit (EC 3.5.1.5)
  H2O + 2 H+ + Urea => CO2 + 2 NH3 (rxn00101)
Urease beta subunit (EC 3.5.1.5)
  H2O + 2 H+ + Urea => CO2 + 2 NH3 (rxn00101)
Urease gamma subunit (EC 3.5.1.5)
  H2O + 2 H+ + Urea => CO2 + 2 NH3 (rxn00101)
Eukaryotic-type low-affinity urea transporter
  Urea [outside] <=> Urea [inside] (rxn05667)
Urea channel UreI
  Urea [outside] <=> Urea [inside] (rxn05667)

Name of this SEED subsystem: Urea decomposition
Class: Amino Acids and Derivatives > Arginine; urea cycle, polyamines